Curated chemical-gene interactions, Comparative Toxicogenomics Database
Organism: Homo sapiens

The compound results in increased expression of protein:
- CDKN1A, TP53 (PMID 15475462)
- ALOX15 (PMID 16166323)
- PRKG1 (PMID 11602670)

The compound results in increased expression of mRNA:
- ALOX15 (PMID 16166323)
- CDKN1A (PMID 15475462)

The compound results in increased activity of protein:
- CASP3, MAPK8 (PMID 11051267)

The compound results in decreased expression of protein:
- CTNNB1 (PMID 12392815)

The compound results in increased phosphorylation of protein:
- VASP (PMID 15475462)

Interactions in context:
- the compound promotes the reaction [3,7,11,15-tetramethyl-2,4,6,10,14-hexadecapentaenoic acid results in decreased expression of CCND1 mRNA] (PMID 15475462)
- the compound promotes the reaction [3,7,11,15-tetramethyl-2,4,6,10,14-hexadecapentaenoic acid results in decreased expression of CCND1 protein] (PMID 15475462)
- the compound promotes the reaction [3,7,11,15-tetramethyl-2,4,6,10,14-hexadecapentaenoic acid results in increased expression of CDKN1A mRNA] (PMID 15475462)
- the compound promotes the reaction [3,7,11,15-tetramethyl-2,4,6,10,14-hexadecapentaenoic acid results in increased expression of CDKN1A protein] (PMID 15475462)
- the compound results in increased phosphorylation of and results in increased activity of MAP2K4 protein (PMID 11051267)
- 8-(4-chlorophenylthio)guanosine 3',5'-cyclic monophosphorothioate inhibits the reaction [the compound results in increased activity of MAPK8 protein] (PMID 11051267)
- the compound binds to and results in decreased activity of PDE2A protein (PMID 11602670)
- the compound binds to and results in decreased activity of PDE5A protein (PMID 11602670)
- the compound promotes the reaction [3,7,11,15-tetramethyl-2,4,6,10,14-hexadecapentaenoic acid results in increased expression of RARB mRNA] (PMID 15475462)
- the compound promotes the reaction [3,7,11,15-tetramethyl-2,4,6,10,14-hexadecapentaenoic acid results in increased expression of RARB protein] (PMID 15475462)
- the compound promotes the reaction [3,7,11,15-tetramethyl-2,4,6,10,14-hexadecapentaenoic acid results in decreased phosphorylation of RB1 protein] (PMID 15475462)
- 3,7,11,15-tetramethyl-2,4,6,10,14-hexadecapentaenoic acid promotes the reaction [the compound results in increased expression of TP53 protein] (PMID 15475462)

Compound: (5-fluoro-2-methyl-1-(4-pyridyl)methylene-3-(N-benzyl)-indene)-acetamide hydrochloride (MeSH C439285)
